Category: PBL
Organism: Homo sapiens
Source: UniProt tissue, tissue

Members (10):
- ARID1A, C1RL, CD244, CMAS, ERV3-1, GAPT, SAP30, SLC46A2, SMIM11, TNIP3